Reaction: D-glyceraldehyde 3-phosphate (MNXM1372045) + 2 an oxidized ferredoxin [iron-sulfur] cluster (MNXM178) + H2O (WATER) = 2 a reduced ferredoxin [iron-sulfur] cluster (MNXM169) + 3 H(+) (MNXM1) + (2R)-3-phosphoglycerate (MNXM727604)
Mass and charge balanced.

The same reaction in each source database:
- KEGG: D-Glyceraldehyde 3-phosphate + H2O + 2 Oxidized ferredoxin <=> 3-Phospho-D-glycerate + 2 H+ + 2 Reduced ferredoxin
- MetaCyc: D-glyceraldehyde 3-phosphate + H2O + 2 an oxidized ferredoxin [iron-sulfur] cluster => 3-phospho-D-glycerate + 2 a reduced ferredoxin [iron-sulfur] cluster + 3 H+
- SABIO-RK: D-Glyceraldehyde 3-phosphate + H2O + 2 Oxidized ferredoxin = 2 H+ + 2 Reduced ferredoxin + 3-Phospho-D-glycerate
- ModelSEED: H2O + Glyceraldehyde3-phosphate + 2 Oxidizedferredoxin = 3 H+ + 3-Phosphoglycerate + 2 Reducedferredoxin

Names: D-glyceraldehyde-3-phosphate:ferredoxin oxidoreductase; glyceraldehyde-3-phosphate dehydrogenase (ferredoxin)
EC numbers: 1.2.7.6 (glyceraldehyde-3-phosphate dehydrogenase (ferredoxin))
Source identifiers: KEGG R07159, MetaCyc 1.2.7.6-RXN, SABIO-RK 8631, ModelSEED rxn39795
MetaNetX MNXR149769
